A compound

Properties
  Formula: C10H13Cl3
  Exact mass: 238.0083
  Mol weight: 239.56

Name of this compound: Plocamene B
KEGG compound C17110

Cross-references
  CAS: 58207-70-8
  PubChem: 96023583
  KNApSAcK: C00010462
  NIKKAJI: J14.653F
